RALB: pathway-derived functional interactions
Reactome functional interaction network. Organism: Homo sapiens.

- RALB acts on [activation] MAPK10, MAPK11, MAPK14, MAPK8, MAPK9, SRC.
- RALB is acted on by [activation] CXCL12, CXCR4.
- RALB is acted on by [catalysis] HRAS, KRAS, NRAS, RALGDS.